PNP (Homo sapiens): relations recorded in Recon X
Pathway Commons derived these pairs by rule from the database's reactions. Any PMIDs belong to those reactions, and may not test the pair.

PNP catalyses a step that follows the step catalysed by ADA [PMID 114517, 1384322, 2104852, 3029074, 3182793, 6087295 and 7 more]; AHCY [PMID 2596825, 6087295, 9305963, 12590576]; AHCYL2 [PMID 6087295, 9305963]; CDA [PMID 6087295, 7923172, 8001985, 8422236, 9305963, 11278417 and 3 more]; DPYD [PMID 1512248, 6087295, 8221682, 9305963, 11278417, 12849978]; FASN [PMID 1550832, 6087295, 8438778, 9305963, 14706628]; GDA [PMID 6087295, 9305963, 10075721]; HMGCS1 [PMID 1643670, 6087295, 8343533, 9305963, 16087479, 16756494 and 1 more]; HMGCS2 [PMID 1643670, 6087295, 8343533, 9305963, 16087479, 16756494 and 1 more]; MTAP [PMID 2543672, 3091600, 6087295, 9305963, 16000004]; MTHFS [PMID 3023765, 6087295, 9305963, 11278417, 12849978, 14706628]; NT5C [PMID 6087295, 9305963, 10899995, 11278417, 12849978, 14706628]; NT5C2 [PMID 114517, 2159925, 2737800, 2848805, 6087295, 8450671 and 8 more]; PGM1 [PMID 6087295, 9030766, 9305963, 14704851, 14706628]; SLC22A13 [PMID 15728713, 18411268]; SLC28A2 [PMID 2737800, 6087295, 9305963, 9647364, 12856181, 14706628 and 5 more]; SLC28A3 [PMID 2737800, 6087295, 9305963, 9647364, 12856181, 14706628 and 5 more]; SLC29A1 [PMID 6087295, 9305963, 10722669, 12838422, 14607828, 14706628]; SLC29A2 [PMID 6087295, 9305963, 10722669, 11278417, 12006583, 12838422 and 2 more]; SLC29A3 [PMID 2925670, 6087295, 9305963, 12838422, 14706628, 15701636]; ST20 [PMID 3023765, 6087295, 9305963, 11278417, 12849978, 14706628]; TYMP [PMID 718961, 6087295, 7028324, 9305963, 9693094, 11278417 and 2 more]; UPP2 [PMID 6087295, 7488099, 9030766, 9305963, 11278417, 12084455 and 3 more].
PNP catalyses a step that precedes the step catalysed by ADA [PMID 6087295, 9305963, 12381379, 15016824]; ADK [PMID 6087295, 9305963]; AHCY [PMID 2596825, 6087295, 9305963, 12590576]; APRT [PMID 6087295, 9305963, 14674717, 15196008]; CHKB [PMID 6087295, 9305963, 15748706]; CPT1A [PMID 6087295, 9305963, 15748706]; CPT1B [PMID 6087295, 9305963, 15748706]; CPT1C [PMID 6087295, 9305963, 15748706]; CPT2 [PMID 6087295, 9305963, 15748706]; DPYD [PMID 1512248, 6087295, 8221682, 9305963, 11278417, 12849978]; FASN [PMID 1550832, 6087295, 8438778, 9305963, 14706628]; GDA [PMID 114517, 2104852, 2372926, 3029074, 3966794, 6087295 and 5 more]; HMGCS1 [PMID 1643670, 6087295, 8343533, 9305963, 16087479, 16756494 and 1 more]; HMGCS2 [PMID 1643670, 6087295, 8343533, 9305963, 16087479, 16756494 and 1 more]; HPRT1 [PMID 114517, 3008106, 6087295, 6093778, 6853490, 9132023 and 3 more]; MTHFS [PMID 3023765, 6087295, 9305963, 11278417, 12849978, 14706628]; NMRK1 [PMID 9030766, 14704851, 15137942]; NNMT [PMID 8182091, 9030766, 14704851]; PGM1 [PMID 6087295, 9030766, 9305963, 14704851, 14706628]; SLC29A1 [PMID 6087295, 9305963, 10722669, 12838422, 14607828, 14706628]; SLC29A2 [PMID 6087295, 9305963, 10722669, 11278417, 12006583, 12838422 and 2 more]; SLC29A3 [PMID 2925670, 6087295, 9305963, 12838422, 14706628, 15701636]; ST20 [PMID 3023765, 6087295, 9305963, 11278417, 12849978, 14706628]; TK1 [PMID 6087295, 9305963, 9342341, 11278417, 12535661, 12849978]; TK2 [PMID 6087295, 9305963, 9342341, 11278417, 12535661, 12849978].
PNP catalyses a step that precedes the step catalysed by TYMP [PMID 718961, 6087295, 7028324, 9305963, 9693094, 11278417 and 2 more]; UPP2 [PMID 6087295, 7488099, 9030766, 9305963, 11278417, 12084455 and 3 more].
PNP controls consumption of 2'-deoxyadenosine [PMID 6087295, 9305963]; 2'-deoxyguanosine [PMID 1384322, 2104852, 3029074, 6087295, 6771276, 9305963 and 1 more]; 2'-deoxyinosine [PMID 1384322, 2104852, 3029074, 6087295, 6771276, 9305963 and 2 more]; 2'-deoxyuridine [PMID 6087295, 9305963, 11278417, 12849978]; 2-deoxy-D-ribofuranose 1-phosphate(2-) [PMID 6087295, 9305963, 11278417, 12849978, 14706628]; 9H-xanthine [PMID 6087295, 9305963]; N-ribosylnicotinamide [PMID 9030766, 14704851]; Nicotinate; Nicotinic acid; adenine [PMID 6087295, 9305963]; adenosine [PMID 6087295, 9305963]; alpha-D-ribose 1-phosphate(2-) [PMID 6087295, 9030766, 9305963, 14704851, 14706628]; guanine [PMID 6087295, 9305963]; guanosine [PMID 114517, 1384322, 2104852, 3029074, 6087295, 6771276 and 1 more]; hypoxanthine [PMID 6087295, 9305963, 14706628]; inosine [PMID 114517, 1384322, 2104852, 3029074, 6087295, 6771276 and 2 more]; nicotinamide [PMID 9030766, 14704851]; uracil [PMID 6087295, 9305963, 11278417, 12849978]; xanthosine [PMID 6087295, 9305963, 12180982].
PNP controls production of 2'-deoxyadenosine [PMID 6087295, 9305963]; 2'-deoxyguanosine [PMID 6087295, 9305963]; 2'-deoxyinosine [PMID 6087295, 9305963, 14706628]; 2'-deoxyuridine [PMID 6087295, 9305963, 11278417, 12849978]; 2-deoxy-D-ribofuranose 1-phosphate(2-) [PMID 2104852, 3029074, 6087295, 6771276, 9305963, 11278417 and 2 more]; 9H-xanthine [PMID 6087295, 9305963, 12180982]; D-ribosylnicotinate; N-ribosylnicotinamide [PMID 9030766, 14704851]; adenine [PMID 6087295, 9305963]; adenosine [PMID 6087295, 9305963]; alpha-D-ribose 1-phosphate(2-) [PMID 114517, 412851, 2104852, 2737800, 3029074, 6087295 and 7 more]; guanine [PMID 114517, 2104852, 3029074, 6087295, 6771276, 9305963 and 1 more]; guanosine [PMID 6087295, 9305963]; hypoxanthine [PMID 114517, 2104852, 3029074, 6087295, 6771276, 9305963 and 2 more]; inosine [PMID 6087295, 9305963, 14706628]; nicotinamide [PMID 9030766, 14704851]; uracil [PMID 6087295, 9305963, 11278417, 12849978]; xanthosine [PMID 6087295, 9305963].